tRNA modification GTPase MnmE (gene MNME, UniProt A6LDT9, HMDBP13546)

Organism: Parabacteroides distasonis ATCC 8503
EC: 3.6.-.-
Specific function: Exhibits a very high intrinsic GTPase hydrolysis rate. Involved in the addition of a carboxymethylaminomethyl (cmnm) group at the wobble position (U34) of certain tRNAs, forming tRNA-cmnm(5)s(2)U34.
Domains: MMR_HSR1 (PF01926), TrmE_N (PF10396), MnmE_helical (PF12631)

Associated metabolites:
Formyltetrahydrofolate

Gene Ontology:
Biological process: tRNA modification
Cellular component: cytoplasm
Molecular function: metal ion binding; GTPase activity; GTP binding

References:
PMID 17579514